Reaction: NAD+ + 2-Dehydro-3-deoxy-D-gluconate <-> NADH + H+ + (4S)-4,6-Dihydroxy-2,5-dioxohexanoate (SABIO-RK)